Serine/threonine-protein kinase Nek11 (gene NEK11, UniProt Q8NG66, HMDBP08768, locus 3q22.1); also called Never in mitosis A-related kinase 11, NimA-related protein kinase 11

Organism: Homo sapiens
EC: 2.7.11.1
Location: Nucleus; Nucleus; nucleolus
General function: Involved in protein kinase activity
Specific function: Possible role in S-phase checkpoint mechanism
Domains: Pkinase (PF00069)

Associated metabolites:
Magnesium; Manganese; Adenosine triphosphate; ADP

Gene Ontology:
Function: catalytic activity; protein serine/threonine kinase activity; protein kinase activity; atp binding; adenyl ribonucleotide binding; adenyl nucleotide binding; purine nucleoside binding; nucleoside binding; kinase activity; transferase activity; binding; transferase activity, transferring phosphorus-containing groups
Process: metabolic process; protein amino acid phosphorylation; phosphorylation; phosphate metabolic process; phosphorus metabolic process; cellular metabolic process

References:
PMID 14702039, PMID 15489334, PMID 17974005, PMID 16641997, PMID 17344846, PMID 15161910, PMID 12154088